A compound

[Properties]
* Formula: C21H21NO6
* Exact mass: 383.1369
* Mol weight: 383.3945

[Classification]
* Phytochemical compounds > Alkaloids > Alkaloids derived from tyrosine > Isoquinoline alkaloids

This compound is (+)-Hydrastine.
KEGG compound C13799
Also called: (+)-beta-Hydrastine

[Cross-references]
* PubChem: 854044
* ChEBI: 33990
* NIKKAJI: J1.238.122K
